Automatic matches of the figure's words to Homo sapiens gene names (unchecked): PHGDH, PSAT1, PSPH, PSAT1P3, CBS, SQOR, CAT, GSS, TST

Caption: The biosynthetic (transsulfuration) and catabolic (oxidation) pathways of H2S. Transsulfuration pathway involves the enzymes cystathionine β-synthase (CBS), cystathionine γ-lyase (CSE) and pyridoxal-5′-phosphate (PLP)-independent 3-mercaptopyruvate sulfurtransferase (3MST). Mitochondrial H2S oxidation pathway involves the enzymes sulfide:quinone oxidoreductase (SQOR), sulfur dioxygenase (SDO; also known as ETHE1 or persulfide dioxygenase), sulfite oxidase (SO), thiosulfate sulfurtransferase or rhodanese (TST) and thiosulfate reductase (TR).
Paper: Metabolic Targets of Coenzyme Q10 in Mitochondria. Agustín Hidalgo-Gutiérrez, et al. Antioxidants (Basel). 2021 Apr;10(4):520. PMC8066821, F2
Pathway figure: Biosynthetic (transsulfuration) and catabolic (oxidation) pathways of H2S
